Curated chemical-gene interactions, Comparative Toxicogenomics Database
Organism: Mus musculus

The compound results in increased expression of protein:
- Cyp1a1, Cyp1a2, Cyp2b10, Cyp3a11 (PMID 18692084)

Compound: bergamottin (MeSH C068337)
